Kinetic measurements of one enzymatic reaction
Saccharomyces cerevisiae: D-arabinose 1-dehydrogenase (EC 1.1.1.116), ARA2 (Q04212). Source: NAD+-specific D-arabinose dehydrogenase and its contribution to erythroascorbic acid production in Saccharomyces cerevisiae (PMID 17097644).
  - forward direction; recombinant; pH 8.2, 25 °C; Vmax 2.167e-07 mol s^-1 g^-1, concentration(NAD+) 0.005 M, Km(L-Galactose) 0.0018 M

Reaction: NAD+ + L-Galactose <-> Unknown + NADH + H+ (SABIO-RK)